A KEGG ortholog group

Pathways
* RNA polymerase (map03020)

Functional classification
* KEGG Orthology (KO) > Brite Hierarchies > Protein families: genetic information processing > Transcription machinery
* KEGG Orthology (KO) > Brite Hierarchies > Protein families: genetic information processing > DNA repair and recombination proteins
* Transcription machinery > Prokaryotic type > Bacterial type > RNA polymerase > Core subunits
* DNA repair and recombination proteins > Prokaryotic type > SSBR (single strand breaks repair) > NER (nucleotide excision repair) > TCR (transcription coupled repair) factors > DNA-directed RNA polymerase complex (RNAP)
* RNA polymerases [br01611.html] > RNA polymerases in prokaryotes and eukaryotes

Name of this ortholog: DNA-directed RNA polymerase subunit delta
KEGG ortholog K03048
Symbol: rpoE

Genes in model organisms
* Bacillus subtilis subsp. subtilis 168: rpoE

Cross-references
* COG: COG3343

References
* Borukhov S and Nudler E. RNA polymerase holoenzyme: structure, function and biological implications. Curr Opin Microbiol 6:93-100 (2003) doi:10.1016/S1369-5274(03)00036-5
* Lampe M et al. Cloned gene encoding the delta subunit of Bacillus subtilis RNA polymerase. Gene 67:13-9 (1988) PMID:2843435
